ZBTB33 (zinc finger and BTB domain containing 33)
Homo sapiens, CollecTRI

Content: signed transcription factor to target gene interactions collected from curated and text-mined resources

Repressed targets (2):
- CCND1 (cyclin D1): ExTRI, NTNU curated; PMID 22276175, 23226276, 24979278
- MMP7 (matrix metallopeptidase 7): ExTRI, NTNU curated; PMID 12087177, 15817151

Targets with no sign in the literature, counted as activated by default (9):
- CDKN1B (cyclin dependent kinase inhibitor 1B): ExTRI; PMID 24269670
- MUC1 (mucin 1, cell surface associated): ExTRI; PMID 24979278
- CBFA2T3 (CBFA2/RUNX1 partner transcriptional co-repressor 3): ExTRI; PMID 23251453
- CDKN2A (cyclin dependent kinase inhibitor 2A): HTRI; PMID 19340300
- CTNND1 (catenin delta 1): ExTRI; PMID 12087177, 15138284, 15817151, 20303951, 21554891, 21670201, 24979278
- MMP1 (matrix metallopeptidase 1): ExTRI; PMID 21554891
- CDH1 (cadherin 1): ExTRI; PMID 22974583
- RB1 (RB transcriptional corepressor 1): ExTRI; PMID 17363576
- EGF (epidermal growth factor): ExTRI; PMID 22974583
